DTTP biosynthesis in Bifidobacterium longum (strain NCC 2705)

Class: Pyrimidine metabolism

Member: Thymidylate synthase, gene thyA (BL1665), UniProt Q8G3T9, EC 2.1.1.45
  dUMP + (6R)-5,10-methylene-5,6,7,8-tetrahydrofolate = 7,8-dihydrofolate + dTMP [RHEA:12104]
  Location: Cytoplasm
  Evidence for the pathway: by sequence model
